Isopentenyl diphosphate biosynthesis via DXP pathway in Bacillus cereus (strain AH187)

Class: Isoprenoid biosynthesis

Sub-pathway: isopentenyl diphosphate from 1-deoxy-D-xylulose 5-phosphate
Step 1 of 6: 1-deoxy-D-xylulose 5-phosphate reductoisomerase, gene dxr (BCAH187_A3868), UniProt B7HLF4, EC 1.1.1.267
  1-deoxy-D-xylulose 5-phosphate + NADPH + H(+) => 2-C-methyl-D-erythritol 4-phosphate + NADP(+) [RHEA:13717]
  Cofactors: Mg(2+), Mn(2+)
  Evidence for the pathway: by sequence model
Step 3 of 6: 4-diphosphocytidyl-2-C-methyl-D-erythritol kinase, gene ispE (BCAH187_A0054), UniProt B7HPV6, EC 2.7.1.148
  4-CDP-2-C-methyl-D-erythritol + ATP = 4-CDP-2-C-methyl-D-erythritol 2-phosphate + ADP + H(+) [RHEA:18437]
  Function: Catalyzes the phosphorylation of the position 2 hydroxy group of 4-diphosphocytidyl-2C-methyl-D-erythritol.
  Evidence for the pathway: by sequence model
Step 4 of 6: 2-C-methyl-D-erythritol 2,4-cyclodiphosphate synthase, gene ispF (BCAH187_A0117), UniProt B7HQS1, EC 4.6.1.12
  4-CDP-2-C-methyl-D-erythritol 2-phosphate = 2-C-methyl-D-erythritol 2,4-cyclic diphosphate + CMP [RHEA:23864]
  Cofactors: a divalent metal cation
  Evidence for the pathway: by sequence model
Step 5 of 6: 4-hydroxy-3-methylbut-2-en-1-yl diphosphate synthase (flavodoxin), gene ispG (BCAH187_A4412), UniProt B7HPH8, EC 1.17.7.3
  (2E)-4-hydroxy-3-methylbut-2-enyl diphosphate + oxidized [flavodoxin] + H2O + 2 H(+) = 2-C-methyl-D-erythritol 2,4-cyclic diphosphate + reduced [flavodoxin] [RHEA:43604]
  Cofactors: [4Fe-4S] cluster
  Function: Converts 2C-methyl-D-erythritol 2,4-cyclodiphosphate (ME-2,4cPP) into 1-hydroxy-2-methyl-2-(E)-butenyl 4-diphosphate.
  Evidence for the pathway: by sequence model
Step 6 of 6: 4-hydroxy-3-methylbut-2-enyl diphosphate reductase, gene ispH (BCAH187_A4422), UniProt B7HPI8, EC 1.17.7.4
  isopentenyl diphosphate + 2 oxidized [2Fe-2S]-[ferredoxin] + H2O = (2E)-4-hydroxy-3-methylbut-2-enyl diphosphate + 2 reduced [2Fe-2S]-[ferredoxin] + 2 H(+) [RHEA:24488]
  dimethylallyl diphosphate + 2 oxidized [2Fe-2S]-[ferredoxin] + H2O = (2E)-4-hydroxy-3-methylbut-2-enyl diphosphate + 2 reduced [2Fe-2S]-[ferredoxin] + 2 H(+) [RHEA:24825]
  Cofactors: [4Fe-4S] cluster
  Function: Catalyzes the conversion of 1-hydroxy-2-methyl-2-(E)-butenyl 4-diphosphate (HMBPP) into a mixture of isopentenyl diphosphate (IPP) and dimethylallyl diphosphate (DMAPP). Acts in the terminal step of the DOXP/MEP pathway for isoprenoid precursor biosynthesis.
  Evidence for the pathway: by sequence model
